SPP2: innate immunity interactions
Curated in InnateDB. Organism: Homo sapiens.

- Complex of 103 interactors (physical association). anti bait coimmunoprecipitation, peripheral blood, PMID 22278372